Relations of Homo sapiens ITGB2-AS1 in Comparative Toxicogenomics Database, through Pathway Commons

ITGB2-AS1 is affected by aristolochic acid A [PMID 33212167]; benzo[a]pyrene [PMID 32234424]; diuron [PMID 35967413]; methylarsonous acid [PMID 23487506]; nickel atom [PMID 24768652].